Reaction catalysed:
- 2,3-dihydroxyindole + O2 = anthranilate + CO2 + H(+)
Rhea reactions: 2,3-dihydroxyindole + O2 = anthranilate + CO2 + H(+) (RHEA:19445)

This is EC 1.13.11.23, 2,3-dihydroxyindole 2,3-dioxygenase.
Class: Oxidoreductases (EC 1.-.-.-) > Acting on single donors with incorporation of molecular oxygen (oxygenases). The oxygen incorporated need not be derived from O2 (EC 1.13.-.-) > With incorporation of two atoms of oxygen (EC 1.13.11.-)
